Pathway: ADP-L-glycero-beta-D-manno-heptose biosynthesis
Organism: Burkholderia lata (strain ATCC 17760 / DSM 23089 / LMG 22485 / NCIMB 9086 / R18194 / 383)

Class: Nucleotide-sugar biosynthesis

Sub-pathway: ADP-L-glycero-beta-D-manno-heptose from D-glycero-beta-D-manno-heptose 7-phosphate
Step 4 of 4: ADP-L-glycero-D-manno-heptose-6-epimerase, gene hldD (Bcep18194_A4166), UniProt Q39IF3, EC 5.1.3.20
  ADP-D-glycero-beta-D-manno-heptose = ADP-L-glycero-beta-D-manno-heptose [RHEA:17577]
  Cofactors: NADP(+)
  Function: Catalyzes the interconversion between ADP-D-glycero-beta-D-manno-heptose and ADP-L-glycero-beta-D-manno-heptose via an epimerization at carbon 6 of the heptose.
  Evidence for the pathway: by sequence model
